Pathway: lipopolysaccharide biosynthesis
Organism: Burkholderia lata (strain ATCC 17760 / DSM 23089 / LMG 22485 / NCIMB 9086 / R18194 / 383)

Class: Bacterial outer membrane biogenesis

Member: 3-deoxy-manno-octulosonate cytidylyltransferase 1, gene kdsB1 (Bcep18194_A5878), UniProt Q39DJ4, EC 2.7.7.38
  3-deoxy-alpha-D-manno-oct-2-ulosonate + CTP = CMP-3-deoxy-beta-D-manno-octulosonate + diphosphate [RHEA:23448]
  Location: Cytoplasm
  Evidence for the pathway: by sequence model
Member: 3-deoxy-manno-octulosonate cytidylyltransferase 2, gene kdsB2 (Bcep18194_C7390), UniProt Q39M82, EC 2.7.7.38
  3-deoxy-alpha-D-manno-oct-2-ulosonate + CTP = CMP-3-deoxy-beta-D-manno-octulosonate + diphosphate [RHEA:23448]
  Location: Cytoplasm
  Function: Activates KDO (a required 8-carbon sugar) for incorporation into bacterial lipopolysaccharide in Gram-negative bacteria.
  Evidence for the pathway: by sequence model
